MNXR203866: reaction in the MetaNetX namespace

Reaction: S-adenosyl-L-homocysteine + H(+) + 13-O-desmethyl tacrolimus, 13-DMT or M-I = S-adenosyl-L-methionine + 13,15-O-didesmethyl tacrolimus
Mass and charge balanced.
Compounds:
- S-adenosyl-L-homocysteine (MNXM1102167; chebi:57856), C14H20N6O5S, charge 0, SMILES NC1=NC=NC2=C1N=CN2[C@@H]1O[C@H](CSCC[C@H]([NH3+])C(=O)[O-])[C@@H](O)[C@H]1O
- H(+) (MNXM1; mnx:PROTON), H, charge 1, SMILES [H+]
- 13-O-desmethyl tacrolimus, 13-DMT or M-I (MNXM744403; biggM:13dmt), C43H67NO12, charge 0, SMILES C=CCC1C=C(C)CC(C)CC(OC)C(O)C2CC(C)C(O)(O2)C(=O)C(=O)N2CCCCC2C(=O)OC(/C(C)=C/C2CCC(O)C(OC)C2)C(C)C(O)CC1=O
- S-adenosyl-L-methionine (MNXM1363767; chebi:59789), C15H23N6O5S, charge 1, SMILES C[S+](CC[C@H]([NH3+])C(=O)[O-])C[C@H]1O[C@@H](N2C=NC3=C2N=CN=C3N)[C@H](O)[C@@H]1O
- 13,15-O-didesmethyl tacrolimus (MNXM1560248; vmhM:1513tacr), C42H65NO12, charge 0, SMILES C=CCC1C=C(C)CC(C)CC(O)C(O)C2CC(C)C(O)(O2)C(=O)C(=O)N2CCCCC2C(=O)OC(C(C)=CC2CCC(O)C(OC)C2)C(C)C(O)CC1=O

The same reaction in each source database:
- VMH 1513DTACRhr: S-Adenosyl-L-homocysteine + h + 13-O-desmethyl tacrolimus, 13-DMT or M-I => S-Adenosyl-L-methionine + 13,15-O-didesmethyl tacrolimus
